CLUAP1 (Homo sapiens): relations recorded in Comparative Toxicogenomics Database
This database curates links between chemicals and genes. Its gene-to-gene pairs are inferred by rule, often only because both genes are linked to the same chemical, so the cited papers may not show a direct effect.

CLUAP1 has its expression controlled by NOG [PMID 27188386].
CLUAP1 is affected by Arsenic [PMID 25304211]; CGP 52608 [PMID 28238834]; FR900359 [PMID 37730182]; Lactic Acid [PMID 30851411]; acrylamide [PMID 32763439]; all-trans-retinoic acid [PMID 33167477]; aristolochic acid A [PMID 33212167]; atrazine [PMID 22378314]; benzo[a]pyrene [PMID 27901495]; bisphenol A [PMID 25181051, 29275510, 33376534]; cadmium dichloride [PMID 26472689]; carbamazepine [PMID 25979313]; chloropicrin [PMID 26352163]; crocidolite asbestos [PMID 29523930]; dorsomorphin [PMID 27188386]; doxorubicin [PMID 29803840]; ethyl methanesulfonate [PMID 23649840]; methyl methanesulfonate [PMID 23649840, 26011545]; p-chloromercuribenzoic acid [PMID 27188386]; silicon dioxide [PMID 25351596]; sodium arsenite [PMID 34032870]; testosterone enanthate [PMID 17440010]; urethane [PMID 28818685]; valproic acid [PMID 25979313].
CLUAP1 is in a complex with RORA.